TMED2: innate immunity interactions
Curated in InnateDB. Organism: Homo sapiens.

PAR2 physically associates with TMED2, NCSTN (complex assembly). experimental knowledge based, PMID 24914212